Pathway figure: Graphical summary indicating the mechanism for entinostat-induced olaparib sensitivity in HR-proficient cells
Paper: Entinostat, a selective HDAC1/2 inhibitor, potentiates the effects of olaparib in homologous recombination proficient ovarian cancer. Vijayalaxmi G. Gupta, et al. Gynecol Oncol. ;162(1):163-172. PMC8647995, F6
Possible Homo sapiens genes, matched automatically to the figure's text: HDAC4, HDAC6, HDAC1, HDAC3

Caption: As described, entinostat causes breakdown of HR-DNA repair pathway, whereas olaparib inactivates PARP, crippling the cell’s potential to repair SSBs. This in turn leads to accumulation of DSBs, which the cell is unable to repair due to defective HR repair pathway, accumulating unrepaired DNA ultimately resulting in cell death.
